# Insulin injection, biphasic isophane (BAN)
KEGG drug D08080
Also called: Biphasic isophane insuline human (genetical recombination) injectable aqueous suspension (JP19); Insulin Humacart (TN)

Efficacy
* Antidiabetic, Insulin receptor agonist

Targets
* INSR (CD220)

Pathways of the targets
* Insulin signaling pathway (hsa04910)

Interactions
* CYP induction: CYP1A2

Class
* Antidiabetic agent
* DG01636  Insulin preparation
* DG01802  Human insulin
* Metabolizing enzyme inducer
* DG01637  CYP1A2 inducer

Classification
* Therapeutic category of drugs in Japan > 2  Agents affecting individual organs > 24  Hormones > 249  Miscellaneous > 2492  Pancreatic hormones
* Drug groups > Antidiabetic agent > DG01636  Insulin preparation > DG01802  Human insulin
* Drug groups > Metabolizing enzyme inducer > DG01637  CYP1A2 inducer
* Target-based classification of drugs > Protein kinases > Receptor tyrosine kinases (RTK) > INSR family > INSR (CD220)
* Drugs listed in the Japanese Pharmacopoeia > Chemicals
* Drug metabolizing enzymes and transporters [br08309.html] > Drug metabolizing enzymes

Comment
* Insulin with both rapid and intermediate action
* Therapeutic category: 2492
* Product: D08080<JP>

Cross-references
* CAS: 8063-29-4
* PubChem: 96024770
* » Japanese version   » Back
